Pathway: phosphatidylethanolamine biosynthesis
Organism: Cupriavidus necator (strain ATCC 17699 / DSM 428 / KCTC 22496 / NCIMB 10442 / H16 / Stanier 337) (Ralstonia eutropha)

Class: Phospholipid metabolism

Sub-pathway: phosphatidylethanolamine from CDP-diacylglycerol
Step 2 of 2: Phosphatidylserine decarboxylase proenzyme, gene psd (H16_A1038), UniProt Q0KCU1, EC 4.1.1.65
  a 1,2-diacyl-sn-glycero-3-phospho-L-serine + H(+) = a 1,2-diacyl-sn-glycero-3-phosphoethanolamine + CO2 [RHEA:20828]
  Cofactors: pyruvate
  Location: Cell membrane; Peripheral membrane protein
  Evidence for the pathway: by sequence model
